3alpha,12alpha-Dihydroxy-5beta-chol-6-enoate (cpd08448) in ModelSEED biochemistry

formula C24H37O4, charge -1, mass 389.0; SMILES C[C@H](CCC(=O)[O-])[C@H]1CC[C@H]2[C@@H]3C=C[C@@H]4C[C@H](O)CC[C@]4(C)[C@H]3C[C@H](O)[C@]12C; InChIKey LNOFKAWCANXKAC-LLQZFEROSA-M

KEGG C11637

Formed in:
- Cholate => H2O + 3alpha,12alpha-Dihydroxy-5beta-chol-6-enoate (rxn02016)
- Deoxycholate => 2 H+ + 3alpha,12alpha-Dihydroxy-5beta-chol-6-enoate (rxn04069)